Transcription factor: MYB (MYB proto-oncogene, transcription factor)
Organism: Homo sapiens
Source: TRRUST v2
Content: regulatory links found by sentence-based text mining and checked by hand

Activated targets (15):
- CCNA1 (cyclin A1): PMID 10590070
- MYC (MYC proto-oncogene, bHLH transcription factor): PMID 1594249, 11259163, 16088151, 19609274
- GSTM1 (glutathione S-transferase mu 1): PMID 14576818
- IL15 (interleukin 15): PMID 11675351
- LCK (LCK proto-oncogene, Src family tyrosine kinase): PMID 7970721
- KLF1 (KLF transcription factor 1): PMID 20686118
- IL7 (interleukin 7): PMID 11675351
- COL1A2 (collagen type I alpha 2 chain): PMID 9989795
- CLEC4G (C-type lectin domain family 4 member G): PMID 19111020
- COL1A1 (collagen type I alpha 1 chain): PMID 9989795
- WT1 (WT1 transcription factor): PMID 18064385
- MAT2A (methionine adenosyltransferase 2A): PMID 11427482, 11115410
- LMO2 (LIM domain only 2): PMID 20686118
- CDO1 (cysteine dioxygenase type 1): PMID 18033314
- TK1 (thymidine kinase 1): PMID 1944282

Repressed targets (3):
- CD4 (CD4 molecule): PMID 11287612
- CSF3R (colony stimulating factor 3 receptor): PMID 7964503
- ICAM1 (intercellular adhesion molecule 1): PMID 21953443

Targets reported both ways (1):
- BCL2 (BCL2 apoptosis regulator): PMID 11675351, 20659323, 16088151

Targets, direction not stated (18):
- ANPEP (alanyl aminopeptidase, membrane): PMID 10477683
- CD34 (CD34 molecule): PMID 7523384
- CEBPA (CCAAT enhancer binding protein alpha): PMID 10706719
- CTSG (cathepsin G): PMID 16019164
- DHRS2 (dehydrogenase/reductase 2): PMID 15105423
- ELANE (elastase, neutrophil expressed): PMID 16247445
- ERBB2 (erb-b2 receptor tyrosine kinase 2): PMID 2577338
- GATA3 (GATA binding protein 3): PMID 20484083
- HRH1 (histamine receptor H1): PMID 24535227
- MYB (MYB proto-oncogene, transcription factor): PMID 7655015
- MZF1 (myeloid zinc finger 1): PMID 7565760
- NMU (neuromedin U): PMID 15187020
- NR3C1 (nuclear receptor subfamily 3 group C member 1): PMID 22516378
- PDCD4 (programmed cell death 4): PMID 23606399
- RAG2 (recombination activating 2): PMID 12044781
- SIM2 (SIM bHLH transcription factor 2): PMID 11404025
- SP3 (Sp3 transcription factor): PMID 18342022
- WAS (WASP actin nucleation promoting factor): PMID 10066431
